pinosylvin metabolism (MetaCyc pathway; reactions matched in BKMS-react)

1. 3 malonyl-CoA + cinnamoyl-CoA = 4 CoA + pinosylvin + 4 CO2
   enzyme: pinosylvin synthase (EC 2.3.1.146); trihydroxystilbene synthase (EC 2.3.1.95)
   note: multi-step reaction; natural substrates, multi-step reaction
   ids: KEGG R02505; MetaCyc PINOSYLVIN-SYNTHASE-RXN; SABIO-RK 2432; BRENDA BR47494
2. dihydrocinnamoyl-CoA + 3 malonyl-CoA = dihydropinosylvin + 4 CoA + 4 CO2
   enzyme: pinosylvin synthase (EC 2.3.1.146); no enzyme assigned
   note: natural substrates
   ids: MetaCyc RXN-7611; SABIO-RK 14441; BRENDA BS354655
3. S-adenosyl-L-methionine + pinosylvin = H+ + pinosylvin monomethylether + S-adenosyl-L-homocysteine
   enzyme: no enzyme assigned
   note: natural substrates
   ids: MetaCyc RXN-7612
Gene names in square brackets are Swiss-Prot proteins with that EC number.